Pathway figure: Physcomitrium patens Infection by Colletotrichum gloeosporioides: Understanding the Fungal–Bryophyte Interaction by Microscopy, Phenomics and RNA Sequencing
Paper: Physcomitrium patens Infection by Colletotrichum gloeosporioides: Understanding the Fungal–Bryophyte Interaction by Microscopy, Phenomics and RNA Sequencing. Adriana Otero-Blanca, et al. J Fungi (Basel). 2021 Aug;7(8):677. PMC8401727, F5
Candidate Homo sapiens genes, from OCR of the figure and alias matching: COMA, CA1, CAT, ERG

Caption: Proposed defense response in P. patens infected with C. gloeosporioides. (A) Salicylic acid synthesis mechanism and signaling pathway during the salicylic acid-dependent defense response; also, the downregulated genes from photosynthesis and chloroplast functions. (B) Defense strategies of P. patens during infection. Pink ovals indicate enzymes and proteins involved in the defense response. Red, blue and black letters indicate upregulated, downregulated and non-differentially expressed genes, respectively. Green arrows indicate activation, the red trunked line indicates inhibition, the double-headed orange arrows indicate possible interaction, the dotted arrows represent movement from an intracellular space to another and the consecutive black arrows indicate various intermediate reactions. C: conidium; GT: germination tube; A: appressorium; PH: primary hyphae; CW: cell wall; PM plasmatic membrane; HR: hypersensitive response; ROS: reactive oxygen species; ICS: Isochorismate synthase; MAPKKK1: Mitogen-activated protein kinase kinase kinase 1; NPK1: Mitogen-activated protein kinase kinase kinase NPK1; eff: fungal effectors. For other abbreviations, see the description of .
